Virion - Enterovirus
KEGG reference pathway map03263
Class: Genetic Information Processing > Information processing in viruses

Orthologs on the map
  Enterovirus RNA-directed RNA polymerase (K00985) [EC 2.7.7.48]
  Enterovirus protein 2C (K01516) [EC 3.6.1.15]
  poliovirus receptor (PVR, NECL5, K06539): human PVR
  Enterovirus C capsid protein VP1 (VP1, K25127)
  Enterovirus genome polyprotein (gp1, K25281)
  Enterovirus protease 2A (K25293) [EC 3.4.22.29]
  Enterovirus protein 2B (K25294)
  Enterovirus protein 3AB (K25295)
  Enterovirus protein 3A (K25296)
  Enterovirus viral protein genome-linked (K25297)
  Enterovirus protein 3CD (K25298)
  Enterovirus protease 3C (K25299) [EC 3.4.22.28]
  Enterovirus capsid protein VP0 (VP0, K25928)

Cross-references
  PDB: 2PLV 6PSZ

References
  Filman DJ et al. Structural factors that control conformational transitions and serotype specificity in type 3 poliovirus. EMBO J 8:1567-79 (1989) PMID:2548847
  Cifuente JO and Moratorio G. Evolutionary and Structural Overview of Human Picornavirus Capsid Antibody Evasion. Front Cell Infect Microbiol 9:283 (2019) doi:10.3389/fcimb.2019.00283
  Anasir MI et al. Antivirals blocking entry of enteroviruses and therapeutic potential. J Biomed Sci 28:10 (2021) doi:10.1186/s12929-021-00708-8
  Shah PNM et al. Cryo-EM structures reveal two distinct conformational states in a picornavirus cell entry intermediate. PLoS Pathog 16:e1008920 (2020) doi:10.1371/journal.ppat.1008920
  PubMed ids linked to this entry: 2548847, 31482072, 32997730, 33451326
